Phenelzine sulfate (USP)
KEGG drug D00505
Also called: Nardil (TN)

[Properties]
- Formula: C8H12N2. H2SO4
- Exact mass: 234.0674
- Mol weight: 234.28

[Efficacy]
- Antidepressant, Monoamine oxidase (MAO) inhibitor

[Targets]
- MAO

[Pathways of the targets]
- Glycine, serine and threonine metabolism (hsa00260)
- Arginine and proline metabolism (hsa00330)
- Histidine metabolism (hsa00340)
- Tyrosine metabolism (hsa00350)
- Phenylalanine metabolism (hsa00360)
- Tryptophan metabolism (hsa00380)
- Drug metabolism - cytochrome P450 (hsa00982)
- Serotonergic synapse (hsa04726)
- Dopaminergic synapse (hsa04728)

[Interactions]
- Drug interaction

[Class]
- Neuropsychiatric agent
- DG01568  MAO inhibitor
- DG01519  Non-selective monoamine oxidase inhibitor

[Classification]
- Anatomical Therapeutic Chemical (ATC) classification > N NERVOUS SYSTEM > N06 PSYCHOANALEPTICS > N06A ANTIDEPRESSANTS > N06AF Monoamine oxidase inhibitors, non-selective > N06AF03 Phenelzine
- USP drug classification > Antidepressants > Monoamine Oxidase Inhibitors > Phenelzine
- Drug groups > Neuropsychiatric agent > DG01568  MAO inhibitor > DG01519  Non-selective monoamine oxidase inhibitor > DG00948  Phenelzine
- Target-based classification of drugs > Enzymes > Oxidoreductases (EC1) > Amine oxidases > MAO

[Comment]
- Same as: C07431
- ATC code: N06AF03
- Chemical structure group: DG00948
- Product (DG00948): D00505<US>

[Cross-references]
- CAS: 156-51-4
- PubChem: 7847571
- ChEBI: 8061
- LigandBox: D00505
- J-GLOBAL: J334.999C
